SB 203580
Pelophylax ridibundus, Comparative Toxicogenomics Database, MeSH C093642

Interactions in context:
- SB 203580 inhibits the reaction [cupric chloride results in increased phosphorylation of and results in increased activity of HSPB1 protein] (PMID 17234613)
- SB 203580 inhibits the reaction [cupric chloride results in increased phosphorylation of and results in increased activity of MAPK14 protein] (PMID 17234613)
